Lipid IV(A) biosynthesis in Neisseria meningitidis serogroup C / serotype 2a (strain ATCC 700532 / DSM 15464 / FAM18)

Class: Glycolipid biosynthesis

Sub-pathway: lipid IV(A) from (3R)-3-hydroxytetradecanoyl-[acyl-carrier-protein] and UDP-N-acetyl-alpha-D-glucosamine
Step 1 of 6: Acyl-[acyl-carrier-protein]--UDP-N-acetylglucosamine O-acyltransferase, gene lpxA (NMC0168), UniProt A1KRK9, EC 2.3.1.129
  a (3R)-hydroxyacyl-[ACP] + UDP-N-acetyl-alpha-D-glucosamine = a UDP-3-O-[(3R)-3-hydroxyacyl]-N-acetyl-alpha-D-glucosamine + holo-[ACP] [RHEA:67812]
  Location: Cytoplasm
  Evidence for the pathway: by sequence model
Step 2 of 6: UDP-3-O-acyl-N-acetylglucosamine deacetylase, gene lpxC (NMC0001), UniProt A1KR52, EC 3.5.1.108
  a UDP-3-O-[(3R)-3-hydroxyacyl]-N-acetyl-alpha-D-glucosamine + H2O = a UDP-3-O-[(3R)-3-hydroxyacyl]-alpha-D-glucosamine + acetate [RHEA:67816]
  Cofactors: Zn(2+)
  Function: Catalyzes the hydrolysis of UDP-3-O-myristoyl-N-acetylglucosamine to form UDP-3-O-myristoylglucosamine and acetate, the committed step in lipid A biosynthesis.
  Evidence for the pathway: by sequence model
Step 4 of 6: UDP-2,3-diacylglucosamine hydrolase, gene lpxH (NMC0483), UniProt A1KSF3, EC 3.6.1.54
  UDP-2-N,3-O-bis[(3R)-3-hydroxytetradecanoyl]-alpha-D-glucosamine + H2O = 2-N,3-O-bis[(3R)-3-hydroxytetradecanoyl]-alpha-D-glucosaminyl 1-phosphate + UMP + 2 H(+) [RHEA:25213]
  Cofactors: Mn(2+)
  Location: Cell inner membrane; Peripheral membrane protein; Cytoplasmic side
  Evidence for the pathway: by sequence model
Step 6 of 6: Tetraacyldisaccharide 4'-kinase, gene lpxK (NMC0621), UniProt A1KST3, EC 2.7.1.130
  a lipid A disaccharide + ATP = a lipid IVA + ADP + H(+) [RHEA:67840]
  Function: Transfers the gamma-phosphate of ATP to the 4'-position of a tetraacyldisaccharide 1-phosphate intermediate (termed DS-1-P) to form tetraacyldisaccharide 1,4'-bis-phosphate (lipid IVA).
  Evidence for the pathway: by sequence model
